Reaction: 3beta,16alpha-dihydroxy-androst-5-en-17-one [side 1] = 3beta,16alpha-dihydroxy-androst-5-en-17-one [side 2]
Mass and charge balanced. Transport between compartments.

The same reaction in each source database:
- BiGG: 16alpha-hydroxydehydroepiandrosterone [model boundary] = 16alpha-hydroxydehydroepiandrosterone [extracellular]

Names: Exchange of 16Alpha-Hydroxydehydroepiandrosterone

Source identifiers: BiGG EX_eandrstrn_e
MetaNetX MNXR156748
